A drug

[Properties]
  Formula: C23H34O5
  Exact mass: 390.2406
  Mol weight: 390.51

[Efficacy]
  Anticoagulant, Antihypertensive, Vasodilator, Platelet aggregation inhibitor, Prostaglandin I2 receptor agonist

[Diseases]
  Pulmonary arterial hypertension

[Targets]
  PTGIR

[Pathways of the targets]
  Neuroactive ligand-receptor interaction (hsa04080)
  Vascular smooth muscle contraction (hsa04270)
  Platelet activation (hsa04611)

[Metabolism]
  Enzyme: CYP2C8

[Class]
  Blood modifier agent
  DG01950  Antithrombotic agent
  DG01712  Antiplatelet agent
  Hormonal agent
  DG01961  Prostaglandin derivative
  DG01810  Prostacycline derivative
  Metabolizing enzyme substrate
  DG02918  CYP2C8 substrate

Name of this drug: Treprostinil (JAN/USAN/INN)
KEGG drug D06213
Also called: Remodulin (TN)

[Classification]
  Anatomical Therapeutic Chemical (ATC) classification > B BLOOD AND BLOOD FORMING ORGANS > B01 ANTITHROMBOTIC AGENTS > B01A ANTITHROMBOTIC AGENTS > B01AC Platelet aggregation inhibitors excl. heparin > B01AC21 Treprostinil
  USP drug classification > Respiratory Tract/Pulmonary Agents > Pulmonary Antihypertensives > Prostacyclin Vasodilators > Treprostinil
  Therapeutic category of drugs in Japan > 2  Agents affecting individual organs > 21  Cardiovascular agents > 219  Miscellaneous > 2190  Miscellaneous
  Drug groups > Blood modifier agent > DG01950  Antithrombotic agent > DG01712  Antiplatelet agent > DG00161  Treprostinil
  Drug groups > Hormonal agent > DG01961  Prostaglandin derivative > DG01810  Prostacycline derivative > DG00161  Treprostinil
  Drug groups > Metabolizing enzyme substrate > DG02918  CYP2C8 substrate > DG00161  Treprostinil
  Target-based classification of drugs > G Protein-coupled receptors > Rhodopsin family > Prostacyclin > PTGIR
  New drug approvals in the USA [br08319.html] > New molecular entities and new therapeutic biological products
  New drug approvals in Japan [br08318.html] > Drugs with new active ingredients
  New drug approvals in the USA, Europe and Japan [br08328.html] > Approval dates by FDA, EMA and PMDA
  Drug metabolizing enzymes and transporters [br08309.html] > Drug metabolizing enzymes

[Comment]
  Prostacycline derivative
  Therapeutic category: 2190
  ATC code: B01AC21
  Chemical structure group: DG00161
  Product (DG00161): D06213<JP/US> D08628<US> D10430<US>

[Cross-references]
  CAS: 81846-19-7
  PubChem: 47207871
  PDB-CCD: Y9J[PDBj]
  LigandBox: D06213
  NIKKAJI: J430.982K
